MNXR134857: 4-methyl-3-oxo-hexanoyl-ACP:NADP+ oxidoreductase

Reaction: 4-methyl-3-hydroxy-hexanoyl-ACP + NADP(+) = 4-methyl-3-oxo-hexanoyl-ACP + NADPH
Not balanced or not checked.
Compounds:
- 4-methyl-3-hydroxy-hexanoyl-ACP (MNXM10217; seedM:cpd11497)
- NADP(+) (MNXM5; chebi:58349), C21H25N7O17P3, charge -3, SMILES NC(=O)C1=CC=C[N+]([C@@H]2O[C@H](COP(=O)([O-])OP(=O)([O-])OC[C@H]3O[C@@H](N4C=NC5=C4N=CN=C5N)[C@H](OP(=O)([O-])[O-])[C@@H]3O)[C@@H](O)[C@H]2O)=C1
- 4-methyl-3-oxo-hexanoyl-ACP (MNXM10219; seedM:cpd11496)
- NADPH (MNXM738702; chebi:57783), C21H26N7O17P3, charge -4, SMILES NC(=O)C1=CN([C@@H]2O[C@H](COP(=O)([O-])OP(=O)([O-])OC[C@H]3O[C@@H](N4C=NC5=C4N=CN=C5N)[C@H](OP(=O)([O-])[O-])[C@@H]3O)[C@@H](O)[C@H]2O)C=CC1
EC numbers: 1.1.1.0

The same reaction in each source database:
- ModelSEED rxn05360 (4-methyl-3-oxo-hexanoyl-ACP:NADP+ oxidoreductase): NADPH + H+ + 4-methyl-3-oxo-hexanoyl-ACP = NADP + 4-methyl-3-hydroxy-hexanoyl-ACP
